A compound

Properties
- Formula: C22H38N6O4
- Exact mass: 450.2955
- Mol weight: 450.58

The compound described above: Chaksine
KEGG compound C09940

Cross-references
- CAS: 486-53-3
- PubChem: 12126
- ChEBI: 3569
- KNApSAcK: C00001969
- NIKKAJI: J2.771.376I
